Lafutidine H2-Antihistamine Action
Source: PathBank, through Pathway Commons. Organism: Homo sapiens.
The pairs below are inferred automatically from reactions and complexes. Any citations are for those, not for the pair itself.

Network:
Each of water, carbon dioxide is consumed under control of CA1 [PMID 7574487, 11101628, 11172051, 11676494, 14600151].
water is used to produce hydron; hydrogencarbonate [PMID 7011879, 7574487, 7672338, 10677517, 10938543, 11101628 and 10 more].
carbon dioxide is used to produce hydron; hydrogencarbonate [PMID 120192, 234739, 1311094, 1554744, 2111324, 2169869 and 48 more].
CA1 controls production of hydron; hydrogencarbonate [PMID 7574487, 11101628, 11172051, 11676494, 14600151].
water reacts with carbon dioxide [PMID 7011879, 7574487, 7672338, 10677517, 10938543, 11101628 and 10 more].
CLCNKA controls transport of the chemical chloride [PMID 1315307, 1321750, 1379744, 1664410, 1849271, 2155780 and 47 more].
CLIC2 controls transport of the chemical chloride.
Found in complexes with one another: ATP4A, ATP4B [PMID 14681455, 17255364, 19064992].

Genes (5): ATP4A, ATP4B, CA1, CLCNKA, CLIC2
Small molecules (5): carbon dioxide; chloride; hydrogencarbonate; hydron; water